Automatic matches of the figure's words to Homo sapiens gene names (unchecked): SH2B2, CYS1

Caption: The sulfate starvation response proteins are enriched in the Δbfd cells. (A) Schematic representation of the sulfate starvation-induced proteins. The relative abundances (Δbfd/wt) of each of the proteins in the pathway is color coded according to the log2 FC scale; proteins that require iron to function are encased. (B) Proteins for the biosynthesis of sulfur-containing cofactors are affected in the Δbfd cells.
Paper: Mobilization of Iron Stored in Bacterioferritin Is Required for Metabolic Homeostasis in Pseudomonas aeruginosa. Achala N. D. Punchi Hewage, et al. Pathogens. 2020 Dec;9(12):980. PMC7760384, Figure 11
Pathway figure: Sulfate starvation response proteins are enriched in the Δbfd cells
